MNXR167512: reaction in the MetaNetX namespace

Reaction: 1,2-di-(9Z-octadecenoyl)-sn-glycero-3-phosphocholine (MNXM1364449) + 2-hexadecanoylglycerol (MNXM35405) = (9Z-octadecenoyl)-sn-glycero-3-phosphocholine (MNXM145537) + 1-(9Z)-octadecenoyl-2-hexadecanoylglycerol (MNXM146768)
Not balanced or not checked.
Compounds:
- 1,2-di-(9Z-octadecenoyl)-sn-glycero-3-phosphocholine (MNXM1364449; chebi:74669), C44H84NO8P, charge 0, SMILES CCCCCCCC/C=C\CCCCCCCC(=O)OC[C@H](COP(=O)([O-])OCC[N+](C)(C)C)OC(=O)CCCCCCC/C=C\CCCCCCCC
- 2-hexadecanoylglycerol (MNXM35405; chebi:75455), C19H38O4, charge 0, SMILES CCCCCCCCCCCCCCCC(=O)OC(CO)CO
- (9Z-octadecenoyl)-sn-glycero-3-phosphocholine (MNXM145537; chebi:76083), C8H18NO6P*2, charge 0, SMILES [*]OC[C@H](COP(=O)([O-])OCC[N+](C)(C)C)O[*]
- 1-(9Z)-octadecenoyl-2-hexadecanoylglycerol (MNXM146768; chebi:76065), C37H70O5, charge 0, SMILES CCCCCCCC/C=C\CCCCCCCC(=O)OCC(CO)OC(=O)CCCCCCCCCCCCCCC

The same reaction in each source database:
- Rhea 38735: 2-hexadecanoylglycerol + 1,2-di-(9Z-octadecenoyl)-sn-glycero-3-phosphocholine = 1-(9Z)-octadecenoyl-2-hexadecanoylglycerol + (9Z-octadecenoyl)-sn-glycero-3-phosphocholine
